Relations of Homo sapiens ZNF605 in Comparative Toxicogenomics Database, through Pathway Commons
Gene-to-gene relations here were derived automatically, often by joining two papers through a shared chemical. They need not mean that one gene acts on the other.

ZNF605 has its expression controlled by NOG [PMID 27188386].
ZNF605 has its state changed by AQP7 [PMID 11972053, 32406909]; AQP9 [PMID 11972053, 19341753, 32406909]; AS3MT [PMID 28537708, 32406909]; CTSL [PMID 23968587, 32406909]; GSTO1 [PMID 16930657, 32406909]; PNP [PMID 12928150, 19248796, 32406909]; SLCO1B1 [PMID 16479312, 32406909].
ZNF605 is affected by 2,3,7,8-tetrachlorodibenzodioxine [PMID 21632981]; Aflatoxin B2 alpha [PMID 30157460]; Arsenic [PMID 25304211]; N(alpha)-methyl-L-tryptophan [PMID 31054353]; Nicotine [PMID 16949557]; all-trans-retinoic acid [PMID 33167477]; arsenite(3-) [PMID 32406909]; atrazine [PMID 22378314]; avobenzone [PMID 31016361]; benzo[a]pyrene [PMID 21632981, 27901495]; benzo[e]pyrene [PMID 30157460]; dorsomorphin [PMID 27188386]; doxorubicin [PMID 29803840]; leflunomide [PMID 28988120]; methapyrilene [PMID 30157460]; phenylmercury acetate [PMID 26272509, 27188386]; sodium arsenite [PMID 34032870]; succimer [PMID 26378955]; sunitinib [PMID 31533062]; urethane [PMID 28818685]; valproic acid [PMID 25979313, 28001369].
ZNF605 is in a complex with G3BP1.